A lipid-related gene of Mus musculus (LIPID MAPS Proteome Database).

GO function: ATP binding (IEA); diphosphomevalonate decarboxylase activity (IEA); kinase activity (IEA)
GO process: isopentenyl diphosphate biosynthetic process, mevalonate pathway (IEA); positive regulation of cell proliferation (IEA)
GO component: cytosol (IEA)
Domains: Diphosphomevalonate decarboxylase; Diphosphomevalonate/phosphomevalonate decarboxylase; GHMP kinase N-terminal domain; GHMP kinase, C-terminal domain; Ribosomal protein S5 domain 2-type fold; Ribosomal protein S5 domain 2-type fold, subgroup

This is Mvd, mevalonate (diphospho) decarboxylase (Mus musculus).